GQ1balpha
KEGG glycan G00129
Also called: (Gal)2 (GalNAc)1 (Glc)1 (Neu5Ac)4 (Cer)1

Properties:
- Mass: 1854.7 (Cer)
- Composition: (Gal)2 (GalNAc)1 (Glc)1 (Neu5Ac)4 (Cer)1

Pathways:
- Glycosphingolipid biosynthesis - ganglio series (map00604)
- Metabolic pathways (map01100)

Classification:
- Lipids > SP  Sphingolipids > SP06 Acidic glycosphingolipids > SP0601 Gangliosides

Cross-references:
- CCSD
- GlyTouCan: G54733XO
- LIPIDMAPS: LMSP0601BJ00
- JCGGDB: JCGG-STR014581
- GlycoEpitope: EP0112
